acetate---CoA ligase (ADP-forming)
EC 6.2.1.13
Class: Ligases > Forming carbon-sulfur bonds > Acid-thiol ligases
Systematic name: acetate:CoA ligase (ADP-forming)
Also called: acetyl-CoA synthetase (ADP-forming); acetyl coenzyme A synthetase (adenosine diphosphate-forming); acetate thiokinase

[Reaction]
* ATP + acetate + CoA = ADP + phosphate + acetyl-CoA

[Reactions in KEGG]
* ATP + Propanoate + CoA <=> ADP + Orthophosphate + Propanoyl-CoA (R00920)
* ATP + Acetate + CoA <=> ADP + Acetyl-CoA + Orthophosphate (R00229)

[Substrates]
* ATP; acetate; CoA

[Products]
* ADP; phosphate; acetyl-CoA

[Pathways]
* Glycolysis / Gluconeogenesis (map00010)
* Pyruvate metabolism (map00620)
* Propanoate metabolism (map00640)
* Metabolic pathways (map01100)
* Microbial metabolism in diverse environments (map01120)

[Comment]
* Also acts on propanoate and, very slowly, on butanoate.

[Orthologs]
* acetate---CoA ligase (ADP-forming) subunit alpha (acdA, K01905)
* acetate---CoA ligase (ADP-forming) (acdAB, K24012)
* acetate---CoA ligase (ADP-forming) subunit beta (acdB, K22224)

[History]
* EC 6.2.1.13 created 1978

[References]
* Reeves RE et al. An energy-conserving pyruvate-to-acetate pathway in Entamoeba histolytica. Pyruvate synthase and a new acetate thiokinase. J Biol Chem 252:726-31 (1977) PMID:13076
